iECIAI39_1322: Threonine and Lysine Metabolism
Organism: Escherichia coli IAI39
19 reactions and 19 genes.

- L-Aspartate + ATP <=> 4-Phospho-L-aspartate + ADP in the cytosol. Aspartate kinase (EC 2.7.2.4), encoded by thrA or metL or lysC. Rhea 23779, 23777; KEGG R00480; MetaNetX MNXR96085.
- L-Aspartate 4-semialdehyde + NADP+ + Phosphate <=> 4-Phospho-L-aspartate + H+ + NADPH in the cytosol. Aspartate-semialdehyde dehydrogenase (EC 1.2.1.11), encoded by asd. Rhea 24285, 24284; KEGG R02291; MetaNetX MNXR96039.
- L-Allo-threonine + NADP+ <=> L-2-Amino-3-oxobutanoate + H+ + NADPH in the cytosol. L-allo-threonine dehydrogenase (EC 1.1.1.381), encoded by ydfG. Rhea 30057, 30058; KEGG R10851; MetaNetX MNXR96121.
- L-2-Amino-3-oxobutanoate + H+ => Aminoacetone + CO2 in the cytosol. L-2-amino-3-oxobutanoate decarboxylation (spontaneous) (EC 1.1.1.381), spontaneous (no gene). Rhea 25654, 25655; KEGG R03758; MetaNetX MNXR95851.
- Aminoacetone + H+ + NADH <=> 1-Aminopropan-2-ol + NAD+ in the cytosol. Aminopropanol dehydrogenase reversible (EC 2.3.1.37, 1.1.1.75), encoded by gldA. Rhea 16520, 16519; KEGG R03759; MetaNetX MNXR95894.
- L-Homoserine + NADP+ <=> L-Aspartate 4-semialdehyde + H+ + NADPH in the cytosol. Homoserine dehydrogenase (NADPH) (EC 1.1.1.3), encoded by metL or thrA. Rhea 15761, 15764; KEGG R01775; MetaNetX MNXR100734.
- L-Aspartate 4-semialdehyde + Pyruvate => 2,3-Dihydrodipicolinate + 2 H2O + H+ in the cytosol. Dihydrodipicolinate synthase, encoded by dapA. Rhea 14846, 14848; MetaNetX MNXR125801.
- 2,3-Dihydrodipicolinate + H+ + NADPH => NADP+ + 2,3,4,5-Tetrahydrodipicolinate in the cytosol. Dihydrodipicolinate reductase (NADPH) (EC 1.3.1.26), encoded by dapB. MetaNetX MNXR134418.
- H2O + Succinyl-CoA + 2,3,4,5-Tetrahydrodipicolinate => CoA + N-Succinyl-2-L-amino-6-oxoheptanedioate in the cytosol. Tetrahydrodipicolinate succinylase (EC 2.3.1.117), encoded by dapD. Rhea 17325, 17327; KEGG R04365; MetaNetX MNXR104806.
- 2-Oxoglutarate + N-Succinyl-LL-2,6-diaminoheptanedioate <=> L-Glutamate + N-Succinyl-2-L-amino-6-oxoheptanedioate in the cytosol. Succinyldiaminopimelate transaminase (EC 2.6.1.17), encoded by argD. Rhea 11960, 11961; KEGG R04475; MetaNetX MNXR104301.
- ATP + L-Homoserine => ADP + H+ + O-Phospho-L-homoserine in the cytosol. Homoserine kinase (EC 2.7.1.39), encoded by thrB. Rhea 13985, 13987; KEGG R01771; MetaNetX MNXR100737.
- H2O + O-Phospho-L-homoserine => Phosphate + L-Threonine in the cytosol. Threonine synthase (EC 4.2.3.1), encoded by thrC. Rhea 10842, 10841; KEGG R01466; MetaNetX MNXR104846.
- L-Threonine => Acetaldehyde + Glycine in the cytosol. Threonine aldolase (EC 4.1.2.5, 4.1.2.48), encoded by glyA or ltaE. Rhea 19625, 19626; KEGG R00751; MetaNetX MNXR104833.
- H2O + L-Threonine O-3-phosphate => Phosphate + L-Threonine in the periplasm. Phospho-L-threonine phosphatase (periplasmic) (EC 3.1.3), encoded by aphA. Rhea 30582, 30580; MetaNetX MNXR103332.
- H2O + N-Succinyl-LL-2,6-diaminoheptanedioate => LL-2,6-Diaminoheptanedioate + Succinate in the cytosol. Succinyl-diaminopimelate desuccinylase (EC 3.5.1.18), encoded by dapE. Rhea 22611, 22608; KEGG R02734; MetaNetX MNXR104300.
- LL-2,6-Diaminoheptanedioate <=> Meso-2,6-Diaminoheptanedioate in the cytosol. Diaminopimelate epimerase (EC 5.1.1.7), encoded by dapF. Rhea 15396, 15395; KEGG R02735; MetaNetX MNXR97143.
- Meso-2,6-Diaminoheptanedioate + H+ => CO2 + L-Lysine in the cytosol. Diaminopimelate decarboxylase (EC 4.1.1.20), encoded by lysA. Rhea 15101, 15104; KEGG R00451; MetaNetX MNXR97141.
- H+ + L-Lysine => 1,5-Diaminopentane + CO2 in the cytosol. Lysine decarboxylase (EC 4.1.1.18), encoded by ldcC. Rhea 22353, 22354; KEGG R00462; MetaNetX MNXR101256.
- L-Allo-threonine => Acetaldehyde + Glycine in the cytosol. L-allo-Threonine Aldolase, encoded by glyA or ltaE.